Itgax (MGI:MGI:96609)
GO-CAM causal activity model. Organism: Mus musculus.

Annotated activities:
- Itgax acts causally upstream of or within defense response to virus [direct assay: PMID 17277142]
- Itgax acts causally upstream of or within not activated T cell proliferation [mutant phenotype: PMID 15210787]
Other statements:
- Itgax (located in external side of plasma membrane (part of T cell)) [direct assay: PMID 19723499]
- Itgax (located in external side of plasma membrane (part of dendritic cell)) [direct assay: PMID 12801066]
- Itgax (located in external side of plasma membrane (part of myeloid dendritic cell)) [direct assay: PMID 10648399]
- Itgax (located in external side of plasma membrane) [direct assay: PMID 14609575]